hsa-miR-1227-5p
Mus musculus, miRTarBase

Content: experimentally tested microRNA to target interactions; genes are those of the organism named

Weak evidence from HITS-CLIP聽, PMID 24038734 (1):
Dnajc6
